Transcriptional Blood Signatures Distinguish Pulmonary Tuberculosis, Pulmonary Sarcoidosis, Pneumonias and Lung Cancers
Transcriptional Blood Signatures Distinguish Pulmonary Tuberculosis, Pulmonary Sarcoidosis, Pneumonias and Lung Cancers. Chloe I. Bloom, et al. PLoS One. 2013;8(8):e70630. PMC3734176, Figure 5

Differentially expressed genes were derived from the Training Set by comparing each disease to healthy controls matched for ethnicity and gender: TB = 2524, active sarcoidosis = 1391, pneumonia = 2801 and lung cancer = 1626 transcripts (≥1.5 fold change from the mean of the controls, Mann Whitney with Benjamini Hochberg FDR = 0.01). (A) IPA canonical pathways was used to determined the most significant pathways (i-iv) associated with each disease relative to the other diseases (Fisher’s exact with Benjamini Hochberg FDR = 0.05). The bottom x-axis and bars of each graph indicates the log (p-value) and the top x-axis and line indicates the percentage of genes present in the pathway. The genes in the EIF2 signalling pathway are predominately under-abundant genes however the genes in the other three pathways are predominantly over-abundant relative to the controls. Pathways above the blue dotted line are significant (p<0.05). (B) The IFN signalling IPA pathway is overlaid onto each disease group. Coloured genes are differentially expressed in that disease group compared to their matched controls (Fisher’s exact FDR = 0.05). Red genes represent over-abundance and green under-abundance. The pathway for TB is shown enlarged so the detail of the genes can be seen, it is also shown again in a much smaller scale besides the other diseases so that a visual comparison can be more easily made.
